BioModels BIOMD0000000981: Wan2020 - risk estimation and prediction of the transmission of COVID-19 in maninland China excluding Hubei province

Organism: Homo sapiens; Severe acute respiratory syndrome coronavirus 2
Publication: PMID 32831142
Annotated as: DOID:0080600

Background: In December 2019, an outbreak of coronavirus disease (later named as COVID-19) was identified in Wuhan, China and, later on, detected in other parts of China. Our aim is to evaluate the effectiveness of the evolution of interventions and self-protection measures, estimate the risk of partial lifting control measures and predict the epidemic trend of the virus in the mainland of China excluding Hubei province based on the published data and a novel mathematical model.
Methods: A novel COVID-19 transmission dynamic model incorporating the intervention measures implemented in China is proposed. COVID-19 daily data of the mainland of China excluding Hubei province, including the cumulative confirmed cases, the cumulative deaths, newly confirmed cases and the cumulative recovered cases between 20 January and 3 March 2020, were archived from the National Health Commission of China (NHCC). We parameterize the model by using the Markov Chain Monte Carlo (MCMC) method and estimate the control reproduction number (Rc), as well as the effective daily reproduction ratio- Re(t), of the disease transmission in the mainland of China excluding Hubei province.
Results: The estimation outcomes indicate that Rc is 3.36 (95% CI: 3.20-3.64) and Re(t) has dropped below 1 since 31 January 2020, which implies that the containment strategies implemented by the Chinese government in the mainland of China are indeed effective and magnificently suppressed COVID-19 transmission. Moreover, our results show that relieving personal protection too early may lead to a prolonged disease transmission period and more people would be infected, and may even cause a second wave of epidemic or outbreaks. By calculating the effective reproduction ratio, we prove that the contact rate should be kept at least less than 30% of the normal level by April, 2020.
Conclusions: To ensure the pandemic ending rapidly, it is necessary to maintain the current integrated restrict interventions and self-protection measures, including travel restriction, quarantine of entry, contact tracing followed by quarantine and isolation and reduction of contact, like wearing masks, keeping social distance, etc. People should be fully aware of the real-time epidemic situation and keep sufficient personal protection until April. If all the above conditions are met, the outbreak is expected to be ended by April in the mainland of China apart from Hubei province.

Compartments: China (size 1) NCIT:C16428

Species
- Susceptible: initial 1.33621e+09
- Exposed: initial 501.23; NCIT:C171133
- Infected: initial 0.22839; NCIT:C171133
- Asymptomatic: initial 991.29; NCIT:C171133
- Susceptible_isolated: initial 0; NCIT:C25549
- Quarantined: initial 0; NCIT:C171133; NCIT:C71902
- Hospitalised: initial 2; NCIT:C171133; NCIT:C25179
- Recovered: initial 240.76
- Recovered_from_hospitals: initial 0; fixed
- Deceased: initial 0; NCIT:C28554
- Total_reported_cases: initial 21; fixed
- Total_population: initial 1.33621e+09; fixed

Reactions
1. Susceptible_to_Exposed: Susceptible => Exposed
   modifiers: Infected (raises the rate), Asymptomatic (raises the rate), Total_population (lowers the rate)
   rate = China * Rate_Law_for_reaction(beta, c_t, Infected, xi, Asymptomatic, Susceptible, Total_population)
   NCIT:C171133
2. Susceptible_to_isolated: Susceptible => Susceptible_isolated
   modifiers: Infected (raises the rate), Quarantined (raises the rate), Total_population (lowers the rate)
   rate = China * Rate_Law_for_reaction_1(q3, q2, Infected, eta, Quarantined, Susceptible, Total_population)
   NCIT:C25549
3. Isolated_to_Susceptible: Susceptible_isolated => Susceptible
   rate = China * mu * Susceptible_isolated
4. Exposed_to_Infected: Exposed => Infected
   rate = China * Rate_Law_for_reaction_3(theta, phi, Exposed)
   NCIT:C168447, NCIT:C171133, NCIT:C128320
5. Exposed_to_Asymptomatic: Exposed => Asymptomatic
   rate = China * Rate_Law_for_reaction_4(theta, phi, Exposed)
   NCIT:C128320, NCIT:C168121, NCIT:C171133
6. Exposed_to_Quarantined: Exposed => Quarantined
   modifiers: Infected (raises the rate), Quarantined, Total_population (lowers the rate)
   rate = China * Rate_Law_for_reaction_5(q3, q2, Infected, eta, Quarantined, Exposed, Total_population)
   NCIT:C71902
7. Infected_to_Hospitalised: Infected => Hospitalised
   rate = China * q2 * Infected
   NCIT:C25179
8. Infected_to_dead: Infected => (nothing)
   rate = China * d * Infected
   NCIT:C28554
9. Infected_to_Recovered: Infected => Recovered
   rate = China * gamma_I * Infected
   NCIT:C25746
10. Infected_to_Quarantined: Infected => Quarantined
   modifiers: Infected, Quarantined, Total_population (lowers the rate)
   rate = China * Rate_Law_for_reaction_5(q3, q2, Infected, eta, Quarantined, Infected, Total_population)
   NCIT:C71902
11. Asymptomatic_to_Recovered: Asymptomatic => Recovered
   rate = China * gamma_A * Asymptomatic
   NCIT:C25746
12. Asymptomatic_to_Quarantined: Asymptomatic => Quarantined
   modifiers: Infected (raises the rate), Quarantined, Total_population (lowers the rate)
   rate = China * Rate_Law_for_reaction_5(q3, q2, Infected, eta, Quarantined, Asymptomatic, Total_population)
   NCIT:C71902
13. Quarantined_to_Hospitalised: Quarantined => Hospitalised
   rate = China * eta * Quarantined
   NCIT:C25179
14. Hospitalised_to_Deceased: Hospitalised => Deceased
   rate = China * d * Hospitalised
   NCIT:C28554
15. Hospitalised_to_Recovered: Hospitalised => Recovered
   rate = China * gamma_H * Hospitalised
   NCIT:C25746

Rules and equations
- Total_population = Asymptomatic + Exposed + Infected + Recovered + Susceptible
- q_1_t = q1 * exp((-delta) * Total_reported_cases)
- c_t = c_0 * q_1_t
- d(Recovered_from_hospitals)/dt = gamma_H * Hospitalised
- d(Total_reported_cases)/dt = q2 * Infected + eta * Quarantined

Functions
- Rate_Law_for_reaction(beta, c_t, I, xi, A, S, N) = beta * c_t * (I + xi * A) * S / N
- Rate_Law_for_reaction_4(theta, phi, E) = (1 - theta) * phi * E
- Rate_Law_for_reaction_5(q_3, q_2, I, eta, Q, E, N) = q_3 * (q_2 * I + eta * Q) * E / N
- Rate_Law_for_reaction_1(q_3, q_2, I, eta, Q, S, N) = q_3 * (q_2 * I + eta * Q) * S / N
- Rate_Law_for_reaction_3(theta, phi, E) = theta * phi * E

Parameters
beta = 0.054043; c_0 = 40.319; phi = 0.19231; theta = 0.6628; eta = 17.379; gamma_I = 0.15796; gamma_A = 0.55671; gamma_H = 0.035352; d = 0.00055888; xi = 0.80987; mu = 0.0714286; q1 = 1
q2 = 0.47218; q3 = 2.6954; delta = 0.00028286